The Hes1 crosstalk hub in Notch-Wnt interactions of the intestinal crypt
The role of the Hes1 crosstalk hub in Notch-Wnt interactions of the intestinal crypt. Sophie K. Kay, et al. PLoS Comput Biol. 2017 Feb;13(2):e1005400. PMC5363986, F1

Simplified schematics depict: (A) the Notch pathway, where labels S2-S4 indicate cleavage sites in the Notch receptor; (B) a cross-section of a crypt in the large intestine. Arrows denote the general direction of cell migration. Cells are coloured according to their type: red indicates a stem cell; purple indicates a proliferative progenitor or transit cell; secretory goblet cells are shown in green, and absorptive enterocytes are shown in blue; (C) the Wnt pathway in its low-stimulus state; (D) the Wnt pathway in its high-stimulus state. All network diagrams depict the cytoplasm in green, the nucleus in blue, the intercellular space in grey and the proteasome in red, while transcriptional targets of the pathway are listed in red. Image (B) is adapted from Reizel et al. [], originally published by PLOS and provided under a Creative Commons Attribution Licence, CC-BY-2.5.

Automatic matches of the figure's words to Homo sapiens gene names (unchecked): APC, HES1, LGR5
